Organism: Homo sapiens

Regulation collected from pathway and interaction resources:
F10 (Coagulation factor X) acts on [this gene product] [HPRD, HPRD-phos; PMID 14576464]
PPP1CA (Serine/threonine-protein phosphatase PP1-alpha catalytic subunit) acts on [this gene product] [DEPOD; PMID 15147202]
PPP1CB (Serine/threonine-protein phosphatase PP1-beta catalytic subunit) acts on [this gene product] [DEPOD; PMID 15147202]
PPP1CC (Serine/threonine-protein phosphatase PP1-gamma catalytic subunit) acts on [this gene product] [DEPOD; PMID 15147202]
PPP2CA (Serine/threonine-protein phosphatase 2A catalytic subunit alpha isoform) acts on [this gene product] [DEPOD; PMID 15147202]
PPP2CB (Serine/threonine-protein phosphatase 2A catalytic subunit beta isoform) acts on [this gene product] [DEPOD; PMID 15147202]
PPP3CA (Protein phosphatase 3 catalytic subunit alpha) acts on [this gene product] [DEPOD; PMID 15147202]
PPP3CB (Serine/threonine-protein phosphatase 2B catalytic subunit beta isoform) acts on [this gene product] [DEPOD; PMID 15147202]
PPP3CC (Serine/threonine-protein phosphatase 2B catalytic subunit gamma isoform) acts on [this gene product] [DEPOD; PMID 15147202]
PRKCE (Protein kinase C epsilon type) acts on [this gene product] [HPRD, PhosphoPoint; PMID 15147202]
Signalling regulators without a cited paper, each inhibits [this gene product]: PHGDH [Wang]
CREB1 (Cyclic AMP-responsive element-binding protein 1) induces transcription of [this gene product] [ExTRI, NTNU.Curated; PMID 20739478]
DLX1 (Homeobox protein DLX-1) induces transcription of [this gene product] [Pavlidis2021; PMID 28821666]
DLX2 (Homeobox protein DLX-2) induces transcription of [this gene product] [Pavlidis2021; PMID 28821666]
Transcription factors without a cited paper, each induces transcription of [this gene product]: SP1 [TFactS]
Cleavage at Arg69 by F10 [HPRD; PMID 14576464]
Binding partners, no direction known: ARL6IP1 [HuRI, IntAct; PMID 25416956, 32296183]; LDAF1 [HuRI, IntAct; PMID 25416956, 32296183]; MAL2 [HuRI, IntAct; PMID 25416956, 32296183]

Intercellular roles and location: cell surface ligand, intracellular, receptor, transmembrane

Target: GAD2
Identifier: Q05329
Protein name: Glutamate decarboxylase 2